L-histidine biosynthesis in Azospirillum brasilense

Class: Amino-acid biosynthesis

Sub-pathway: L-histidine from 5-phospho-alpha-D-ribose 1-diphosphate
Step 2 of 9: Phosphoribosyl-ATP pyrophosphatase, gene hisE, UniProt P26722, EC 3.6.1.31
  1-(5-phospho-beta-D-ribosyl)-ATP + H2O = 1-(5-phospho-beta-D-ribosyl)-5'-AMP + diphosphate + H(+) [RHEA:22828]
  Location: Cytoplasm
Step 4 of 9: 1-(5-phosphoribosyl)-5-[(5-phosphoribosylamino)methylideneamino] imidazole-4-carboxamide isomerase, gene hisA, UniProt P26720, EC 5.3.1.16
  1-(5-phospho-beta-D-ribosyl)-5-[(5-phospho-beta-D-ribosylamino)methylideneamino]imidazole-4-carboxamide = 5-[(5-phospho-1-deoxy-D-ribulos-1-ylimino)methylamino]-1-(5-phospho-beta-D-ribosyl)imidazole-4-carboxamide [RHEA:15469]
  Location: Cytoplasm
Step 5 of 9: Imidazole glycerol phosphate synthase subunit HisF, gene hisF, UniProt P26721, EC 4.3.2.10
  5-[(5-phospho-1-deoxy-D-ribulos-1-ylimino)methylamino]-1-(5-phospho-beta-D-ribosyl)imidazole-4-carboxamide + L-glutamine = D-erythro-1-(imidazol-4-yl)glycerol 3-phosphate + 5-amino-1-(5-phospho-beta-D-ribosyl)imidazole-4-carboxamide + L-glutamate + H(+) [RHEA:24793]
  Location: Cytoplasm
Step 5 of 9: Imidazole glycerol phosphate synthase subunit HisH, gene hisH, UniProt P18785, EC 4.3.2.10, 3.5.1.2
  5-[(5-phospho-1-deoxy-D-ribulos-1-ylimino)methylamino]-1-(5-phospho-beta-D-ribosyl)imidazole-4-carboxamide + L-glutamine = D-erythro-1-(imidazol-4-yl)glycerol 3-phosphate + 5-amino-1-(5-phospho-beta-D-ribosyl)imidazole-4-carboxamide + L-glutamate + H(+) [RHEA:24793]
  L-glutamine + H2O = L-glutamate + NH4(+) [RHEA:15889]
  Location: Cytoplasm
  Function: IGPS catalyzes the conversion of PRFAR and glutamine to IGP, AICAR and glutamate. The HisH subunit catalyzes the hydrolysis of glutamine to glutamate and ammonia as part of the synthesis of IGP and AICAR. The resulting ammonia molecule is channeled to the active site of HisF (By similarity).
Step 6 of 9: Imidazoleglycerol-phosphate dehydratase, gene hisB, UniProt P18787, EC 4.2.1.19
  D-erythro-1-(imidazol-4-yl)glycerol 3-phosphate = 3-(imidazol-4-yl)-2-oxopropyl phosphate + H2O [RHEA:11040]
  Location: Cytoplasm
Step 9 of 9: Putative histidinol dehydrogenase, gene hisD, UniProt P18786, EC 1.1.1.23
  L-histidinol + 2 NAD(+) + H2O = L-histidine + 2 NADH + 3 H(+) [RHEA:20641]
  Function: Catalyzes the sequential NAD-dependent oxidations of L-histidinol to L-histidinaldehyde and then to L-histidine.
